Pathway figure: PROMINENT neural network linking CpG methylation to gene-level values and GO pathway prior layers
Paper: Pathway information on methylation analysis using deep neural network (PROMINENT): An interpretable deep learning method with pathway prior for phenotype prediction using gene-level DNA methylation. Soyeon Kim, et al. Artif Intell Med. 2025 Dec;170(NA). PMC13273382, F1
Text mining of the figure suggests these Homo sapiens genes: MIR485, DDX11L1, XCL1, IL4, MIR101-1

Caption: Overview of PROMINENT. (A) PROMINENT takes the input matrix of CpG methylation beta values, aggregates them into gene-level beta values, and trains in two layers, one with pathway prior and the other in the fully connected layer. Then, the divergent training process gets merged in the subsequent layer (merged learning layer) to produce the output layer value. (B) An example demonstrating how information is passed in PROMINENT, from CpG methylation levels to gene levels (blue arrow), to GO pathway prior. Connections are made from the gene-level values to GO pathways only when the genes are involved in a GO pathway (represented as a connected line)
